# Flt3lg
Organism: Mus musculus
Protein name: Fms-related tyrosine kinase 3 ligand

Receptors in cell-cell communication lists:
- Q3UEW6: listed by OmniPath ligrecextra; stimulation; PMID 9651358, 15147956, 25992210, 15618475, 7505204, 21389326, 19830725, 10080542, 12681969